CLDN10 (Homo sapiens): relations recorded in Comparative Toxicogenomics Database
This database curates links between chemicals and genes. Its gene-to-gene pairs are inferred by rule, often only because both genes are linked to the same chemical, so the cited papers may not show a direct effect.

CLDN10 has its expression controlled by NOG [PMID 27188386].
CLDN10 is affected by 5-aza-2'-deoxycytidine [PMID 23300844]; 5-azacytidine [PMID 19194470]; 8'-apo-beta,psi-caroten-8'-al [PMID 17034753]; S-(1,2-dichlorovinyl)-L-cysteine [PMID 35811015]; aflatoxin B1 [PMID 27153756]; arsenite(3-) [PMID 23974009]; benzo[a]pyrene [PMID 27901495]; beta-carotene [PMID 17034753]; bisphenol A [PMID 31601247]; butanal [PMID 26079696]; cisplatin [PMID 23300844]; cyclosporin A [PMID 24907557]; dorsomorphin [PMID 27188386]; entinostat [PMID 27188386]; folic acid [PMID 21867686]; fulvestrant [PMID 31601247]; lipopolysaccharide [PMID 35811015]; methylmercury chloride [PMID 23179753]; nickel atom [PMID 24768652, 25583101]; quercetin [PMID 15309432]; quercitrin [PMID 25193878]; tetracycline [PMID 28882639]; trichostatin A [PMID 24935251, 27188386]; valproic acid [PMID 23179753, 23527032, 24383497, 24935251, 25192806, 25979313 and 4 more]; vorinostat [PMID 27188386].